PRKAR1A: pathway-derived functional interactions
Reactome functional interaction network. Organism: Homo sapiens.

PRKAR1A acts on [activation, same complex, shared input] GNGT1.
PRKAR1A acts on [activation] BCL2, BCL2L1, CREM, CSK, GNAS, MLXIPL, NOS1, PPP1R1B, PXN.
PRKAR1A acts on [catalysis] GLI3, SUFU.
PRKAR1A acts on and is acted on by [activation] FN1, ITGA4.
PRKAR1A acts on and is inhibited (-) by [activation, inhibition] PRKG1, PRKG2.
PRKAR1A inhibits (-) [inhibition] MLC1, PTPN11.
PRKAR1A inhibits (-) and is acted on by [activation, inhibition] CAPN1, JAK2, PGR.
PRKAR1A is acted on by [activation, inhibition] ITGB1.
PRKAR1A is acted on by [activation] CD247.
PRKAR1A is acted on by [catalysis] ADCY6, ADCY7, ADCY8, ADCY9.
PRKAR1A is acted on by [expression control] TCF7L2, ZEB1.
PRKAR1A is functionally linked, without direction, to [activation, inhibition] MAPK3.
PRKAR1A is functionally linked, without direction, to [predicted, same complex] PRKAR2A, PRKAR2B.
PRKAR1A is functionally linked, without direction, to [same complex, same reaction] ADRB2, CCL11, EDN1.
PRKAR1A is functionally linked, without direction, to [same complex, shared input] AKAP1, AKAP10, CCL4, F2, FLJ00404.
PRKAR1A is functionally linked, without direction, to [same complex] AKAP5, CDK4, CF, HEL-S-105, IQGAP1, NHERF1, PRKACA, PRKACB, PRKACG, PRKAR1B.
PRKAR1A is functionally linked, without direction, to [same reaction] CAST, CD2.